Curated model of A. baumannii ATCC 19606 (BioModels MODEL2406250008): Carbon fixation in photosynthetic organisms
Organism: Acinetobacter baumannii ATCC 19606 = CIP 70.34 = JCM 6841
11 reactions and 14 genes.

- (S)-Malate + NAD+ => Pyruvate + CO2 + NADH + H+ in the cytoplasm. (S)-malate:NAD+ oxidoreductase (decarboxylating) (EC 1.1.1.38, 1.1.1.39), encoded by PROKKA_00964 or PROKKA_02211.
- 2-Oxoglutarate + L-Alanine <=> Pyruvate + L-Glutamate in the cytoplasm. L-Alanine:2-oxoglutarate aminotransferase (EC 2.6.1.2), encoded by PROKKA_03209.
- Oxaloacetate + L-Glutamate <=> L-Aspartate + 2-Oxoglutarate in the cytoplasm. L-Aspartate:2-oxoglutarate aminotransferase (EC 2.6.1.1), encoded by PROKKA_02062.
- (S)-Malate + NADP+ => Pyruvate + CO2 + NADPH + H+ in the cytoplasm. (S)-Malate:NADP+ oxidoreductase(oxaloacetate-decarboxylating) (EC 1.1.1.40), encoded by PROKKA_00964 or PROKKA_02211.
- (S)-Malate + NAD+ <=> NADH + Oxaloacetate + H+ in the cytoplasm. (S)-malate:NAD+ oxidoreductase (EC 1.1.1.37, 1.1.1.299), encoded by PROKKA_01623.
- D-Ribulose 5-phosphate <=> D-Ribose 5-phosphate in the cytoplasm. D-Ribose-5-phosphate aldose-ketose-isomerase (EC 5.3.1.6), encoded by PROKKA_02717.
- D-Ribose 5-phosphate + D-Xylulose 5-phosphate <=> D-Glyceraldehyde 3-phosphate + Sedoheptulose 7-phosphate in the cytoplasm. sedoheptulose-7-phosphate:D-glyceraldehyde-3-phosphate glycolaldehyde transferase (EC 2.2.1.1), encoded by PROKKA_03138 or (PROKKA_00233 and PROKKA_00232).
- D-Glyceraldehyde 3-phosphate + Orthophosphate + NAD+ <=> NADH + 3-Phospho-D-glyceroyl phosphate + H+ in the cytoplasm. D-glyceraldehyde-3-phosphate:NAD+ oxidoreductase (phosphorylating) (EC 1.2.1.12, 1.2.1.59), encoded by PROKKA_02069 or PROKKA_03429.
- 3-Phospho-D-glyceroyl phosphate + ADP <=> 3-Phospho-D-glycerate + ATP in the cytoplasm. ATP:3-phospho-D-glycerate 1-phosphotransferase (EC 2.7.2.3), encoded by PROKKA_03114.
- Glycerone phosphate <=> D-Glyceraldehyde 3-phosphate in the cytoplasm. D-glyceraldehyde-3-phosphate aldose-ketose-isomerase (EC 5.3.1.1), encoded by PROKKA_00796.
- D-Ribulose 5-phosphate <=> D-Xylulose 5-phosphate in the cytoplasm. D-Ribulose-5-phosphate 3-epimerase (EC 5.1.3.1), encoded by PROKKA_00494.

Genes: PROKKA_00964, PROKKA_02211, PROKKA_03209, PROKKA_01623, PROKKA_02062, PROKKA_02717, PROKKA_02069, PROKKA_03429, PROKKA_00796, PROKKA_03114, PROKKA_00494, PROKKA_03138, PROKKA_00233, PROKKA_00232